Organism: Homo sapiens
Source: OmniPath curated transcription factor targets

Targets, with the resources that list them (3):
- MITF (melanocyte inducing transcription factor): CollecTRI, DoRothEA, ReMap, TRRUST; PMID 11478782
- HNF4A (hepatocyte nuclear factor 4 alpha): CollecTRI, DoRothEA, ExTRI, PAZAR; PMID 10674400, 11585914, 18058600
- PROC (protein C, inactivator of coagulation factors Va and VIIIa): CollecTRI, DoRothEA, TRRUST; PMID 9553065

Transcription factor: ONECUT1 (one cut homeobox 1)
